Genome-scale metabolic model of Staphylococcus epidermidis ATCC 12228 (BioModels MODEL2012220002): sep00020
Organism: Staphylococcus epidermidis ATCC 12228
18 reactions and 27 genes.

reaction | equation | compartment | EC | gene rule | PMID
ACTD2: Acetoin dehydrogenase | CoA + NAD+ + R Acetoin → Acetaldehyde + Acetyl-CoA + H+ + NADH | cytosol | - | NP_763809.1 and NP_763810.1 and NP_763811.1 and NP_763920.1 | -
CS: Citrate synthase | Acetyl-CoA + H2O + Oxaloacetate → Citrate + CoA + H+ | cytosol | 2.3.3.1, 2.3.3.16, 2.3.3.3 | NP_764926.1 | -
ACONT: Aconitate hydratase | Citrate ⇌ Isocitrate | cytosol | 4.2.1.3 | NP_764587.1 | -
ICDHyr: Isocitrate dehydrogenase (NADP) | Isocitrate + NADP+ ⇌ 2-Oxoglutarate + CO2 + NADPH | cytosol | 1.1.1.42 | NP_764925.1 | -
AKGDa: Oxoglutarate dehydrogenase (lipoamide) | 2-Oxoglutarate + H+ + Lipoamide ⇌ CO2 + S Succinyldihydrolipoamide | cytosol | 1.2.4.2 | NP_764652.1 | -
AKGDb: Oxoglutarate dehydrogenase (dihydrolipoamide S-succinyltransferase) | CoA + S Succinyldihydrolipoamide → Succinyl-CoA + Dihydrolipoamide | cytosol | 2.3.1.61 | NP_764651.1 | -
PDHcr: Pyruvate dehydrogenase (dihydrolipoamide dehydrogenase) reversible | NAD+ + Dihydrolipoamide → H+ + NADH + Lipoamide | cytosol | 1.8.1.-, 1.8.1.4 | NP_764349.1 or NP_764754.1 | -
SUCOAS: Succinyl-CoA synthetase (ADP-forming) | ATP + CoA + Succinate ⇌ ADP + Phosphate + Succinyl-CoA | cytosol | 6.2.1.5 | NP_764478.1 and NP_764479.1 | -
OOR3r: 2-oxoglutarate synthase (rev) | 2-Oxoglutarate + CoA + Oxidized ferredoxin → H+ + CO2 + Succinyl-CoA + Reduced ferredoxin | cytosol | 1.2.7.3 | NP_764522.1 and NP_764523.1 | -
GCCc: Glycine-cleavage complex | NAD+ + Dihydrolipolprotein H2S2X → H+ + NADH + Lipoylprotein S2X | cytosol | 1.8.1.4 | NP_764349.1 or NP_764754.1 | -
PDH: Pyruvate dehydrogenase | CoA + NAD+ + Pyruvate → Acetyl-CoA + CO2 + NADH | cytosol | 1.2.1.-, 1.2.1.51, 1.2.4.1, 1.8.1.4, 2.3.1.12 | (NP_763632.1 and NP_764346.1) or (NP_764347.1 and NP_764348.1 and NP_764349.1) | -
SUCD1: Succinate dehydrogenase | FAD + Succinate ⇌ FADH2 + Fumarate | cytosol | 1.3.5.1 | NP_764395.1 and NP_764396.1 and NP_764397.1 | -
FUM: Fumarase | Fumarate + H2O ⇌ L-Malate | cytosol | 4.2.1.2 | NP_765087.1 | -
MDH3: Malate dehydrogenase (menaquinone 8 as acceptor) | L-Malate + Menaquinone 8 → Menaquinol 8 + Oxaloacetate | cytosol | - | NP_765713.1 | -
PPCK: Phosphoenolpyruvate carboxykinase | ATP + Oxaloacetate → ADP + CO2 + Phosphoenolpyruvate | cytosol | 4.1.1.49 | NP_765014.1 | -
MOX: Malate oxidase | L-Malate + O2 → Hydrogen peroxide + Oxaloacetate | cytosol | 1.1.5.4 | NP_763712.1 or NP_763821.1 | -
DMALRED: (S)-Malate:(acceptor) oxidoreductase | FAD + L-Malate → FADH2 + Oxaloacetate | cytosol | 1.1.5.4 | NP_763821.1 | -
SUCD4: Succinate dehyrdogenase | FADH2 + Ubiquinone-8 → FAD + Ubiquinol-8 | cytosol | - | NP_764395.1 and NP_764396.1 and NP_764397.1 | -